A biochemical reaction

Equation:
CoA + ATP + 2,4-Dichlorobenzoate <=> Diphosphate + 2,4-Dichlorobenzoyl-CoA + AMP

Compounds:
- ATP (C00002, C10H16N5O13P3)
- CoA (C00010, C21H36N7O16P3S)
- Diphosphate (C00013, H4P2O7)
- AMP (C00020, C10H14N5O7P)
- 2,4-Dichlorobenzoate (C06670, C7H4Cl2O2)
- 2,4-Dichlorobenzoyl-CoA (C06671, C28H38Cl2N7O17P3S)

Substrate-product pairs:
- CoA / 2,4-Dichlorobenzoyl-CoA (RC00004)
- 2,4-Dichlorobenzoate / 2,4-Dichlorobenzoyl-CoA (RC00174)

Pathways:
- Fluorobenzoate degradation (map00364)
- Metabolic pathways (map01100)
- Microbial metabolism in diverse environments (map01120)

This reaction is 2,4-dichlorobenzoate:CoA ligase.
KEGG reaction R05451

Enzymes:
- (EC 6.2.1.-)

References:
- Schmitz A et al. Cloning and sequence analysis of genes for dehalogenation of 4-chlorobenzoate from Arthrobacter sp. strain SU. Appl Environ Microbiol 58:4068-71 (1992) PMID:1476446
